Organism: Salmonella heidelberg (strain SL476)

Sub-pathway: CoA from (R)-pantothenate
Step 1 of 5: Pantothenate kinase, gene coaA (SeHA_C4469), UniProt B4TCR5, EC 2.7.1.33
  (R)-pantothenate + ATP = (R)-4'-phosphopantothenate + ADP + H(+) [RHEA:16373]
  Location: Cytoplasm
  Evidence for the pathway: by sequence model
Step 4 of 5: Phosphopantetheine adenylyltransferase, gene coaD (SeHA_C4051), UniProt B4T9B9, EC 2.7.7.3
  (R)-4'-phosphopantetheine + ATP + H(+) = 3'-dephospho-CoA + diphosphate [RHEA:19801]
  Cofactors: Mg(2+)
  Location: Cytoplasm
  Evidence for the pathway: by sequence model

Pathway: coenzyme A biosynthesis (cofactor biosynthesis) in Salmonella heidelberg (strain SL476).
